Ortholog: cytochrome c oxidase subunit 5a
KEGG ortholog K02264
Symbol: COX5A

## Pathways
* Oxidative phosphorylation (map00190)
* Metabolic pathways (map01100)
* Cardiac muscle contraction (map04260)
* Thermogenesis (map04714)
* Non-alcoholic fatty liver disease (map04932)
* Alzheimer disease (map05010)
* Parkinson disease (map05012)
* Amyotrophic lateral sclerosis (map05014)
* Huntington disease (map05016)
* Prion disease (map05020)
* Pathways of neurodegeneration - multiple diseases (map05022)
* Chemical carcinogenesis - reactive oxygen species (map05208)
* Diabetic cardiomyopathy (map05415)

## Modules
* Cytochrome c oxidase (M00154)

## Diseases
* Cytochrome c oxidase (COX) deficiency (H01368)

## Genes in model organisms
* Homo sapiens (human): COX5A
* Mus musculus (house mouse): Gm11633, Cox5a
* Drosophila melanogaster (fruit fly): COX5A
* Caenorhabditis elegans (nematode): cox-5A
* Saccharomyces cerevisiae (budding yeast): COX6
* Rattus norvegicus (rat): 100361008, Cox5a
* Danio rerio (zebrafish): cox5ab, cox5aa
* Schizosaccharomyces pombe (fission yeast): cox6

## Cross-references
* TC: 3.D.4.11 3.D.4.8

## References
* Uddin M et al. Molecular evolution of the cytochrome c oxidase subunit 5A gene in primates. BMC Evol Biol 8:8 (2008) doi:10.1186/1471-2148-8-8
